Nitrogen-reductases (cpd27674) in ModelSEED biochemistry

formula R, charge 0; SMILES *

MetaCyc Nitrogen-reductases

Formed in:
- ADP-D-ribosyl-nitrogen-reductases <=> ADPribose + Nitrogen-reductases (rxn18020, EC 3.2.2.24)
Consumed in:
- NAD + Nitrogen-reductases <=> Nicotinamide + ADP-D-ribosyl-nitrogen-reductases (rxn17626, EC 2.4.2.37)